a 5'-end FAD-phospho-ribonucleoside in mRNA (cpd43147) in ModelSEED biochemistry

Consumed in:
- H2O + a 5'-end FAD-phospho-ribonucleoside in mRNA <=> FAD + H+ + a 5'-end phospho-ribonucleoside in mRNA (rxn56328)
- H2O + a 5'-end FAD-phospho-ribonucleoside in mRNA <=> FMN + 2 H+ + a 5'-end phospho-adenosine-phospho-ribonucleoside in mRNA (rxn56352)